Organism: Ectopseudomonas mendocina (strain ymp) (Pseudomonas mendocina)

Sub-pathway: L-histidine from 5-phospho-alpha-D-ribose 1-diphosphate
Step 1 of 9: ATP phosphoribosyltransferase, gene hisG (Pmen_0883), UniProt A4XQN5, EC 2.4.2.17
  1-(5-phospho-beta-D-ribosyl)-ATP + diphosphate = 5-phospho-alpha-D-ribose 1-diphosphate + ATP [RHEA:18473]
  Location: Cytoplasm
  Function: Catalyzes the condensation of ATP and 5-phosphoribose 1-diphosphate to form N'-(5'-phosphoribosyl)-ATP (PR-ATP). Has a crucial role in the pathway because the rate of histidine biosynthesis seems to be controlled primarily by regulation of HisG enzymatic activity.
  Evidence for the pathway: by sequence model
Step 1 of 9: ATP phosphoribosyltransferase regulatory subunit, gene hisZ (Pmen_0640), UniProt A4XPZ2
  Location: Cytoplasm
  Function: Required for the first step of histidine biosynthesis. May allow the feedback regulation of ATP phosphoribosyltransferase activity by histidine.
  Evidence for the pathway: by sequence model
Step 2 of 9: Phosphoribosyl-ATP pyrophosphatase, gene hisE (Pmen_0519), UniProt A4XPM3, EC 3.6.1.31
  1-(5-phospho-beta-D-ribosyl)-ATP + H2O = 1-(5-phospho-beta-D-ribosyl)-5'-AMP + diphosphate + H(+) [RHEA:22828]
  Location: Cytoplasm
  Evidence for the pathway: by sequence model
Step 4 of 9: 1-(5-phosphoribosyl)-5-[(5-phosphoribosylamino)methylideneamino] imidazole-4-carboxamide isomerase, gene hisA (Pmen_4253), UniProt A4Y084, EC 5.3.1.16
  1-(5-phospho-beta-D-ribosyl)-5-[(5-phospho-beta-D-ribosylamino)methylideneamino]imidazole-4-carboxamide = 5-[(5-phospho-1-deoxy-D-ribulos-1-ylimino)methylamino]-1-(5-phospho-beta-D-ribosyl)imidazole-4-carboxamide [RHEA:15469]
  Location: Cytoplasm
  Evidence for the pathway: by sequence model
Step 5 of 9: Imidazole glycerol phosphate synthase subunit HisF, gene hisF (Pmen_4252), UniProt A4Y083, EC 4.3.2.10
  5-[(5-phospho-1-deoxy-D-ribulos-1-ylimino)methylamino]-1-(5-phospho-beta-D-ribosyl)imidazole-4-carboxamide + L-glutamine = D-erythro-1-(imidazol-4-yl)glycerol 3-phosphate + 5-amino-1-(5-phospho-beta-D-ribosyl)imidazole-4-carboxamide + L-glutamate + H(+) [RHEA:24793]
  Location: Cytoplasm
  Evidence for the pathway: by sequence model
Step 6 of 9: Imidazoleglycerol-phosphate dehydratase, gene hisB (Pmen_4256), UniProt A4Y087, EC 4.2.1.19
  D-erythro-1-(imidazol-4-yl)glycerol 3-phosphate = 3-(imidazol-4-yl)-2-oxopropyl phosphate + H2O [RHEA:11040]
  Location: Cytoplasm
  Evidence for the pathway: by sequence model

Pathway: L-histidine biosynthesis (amino-acid biosynthesis) in Ectopseudomonas mendocina (strain ymp) (Pseudomonas mendocina).
